Regulon: PhnF regulon
Species: Mycobacterium smegmatis str. MC2 155
Database: RegPrecise 3
Biological process: Phosphonate utilization; 2-aminoethylphosphonate utilization
Regulator family: GntR/Others
Regulator locus tag: MSMEG_0286, MSMEG_0650
Regulog: PhnF - Mycobacteriaceae
Regulator type: Transcription factor
Size: 12 genes in 5 operons
Method: comparative genomics reconstruction; positions are relative to the first gene's start codon

Regulated operons:
- COG4341-phnF. Site: ATTGGTATAGACCAAT at -34 (score 6.4). Genes: COG4341 (MSMEG_0287): HD phosphohydrolase-like protein; phnF (MSMEG_0286): Transcriptional regulator for phosphonate utilization, GntR family.
- phnF2. Sites: GGTGGTCTATACCAAC at -100 (score 5.4); CTTGGTCTATACCAGC at -42 (score 5.4). Genes: phnF2 (MSMEG_0650): Transcriptional regulator for phosphonate utilization, GntR family.
- phnD-phnC-phnE. Sites: GCTGGTATAGACCAAG at -156 (score 5.4); GTTGGTATAGACCACC at -98 (score 5.4). Genes: phnD (MSMEG_0649): Phosphonate ABC transporter phosphate-binding periplasmic component (TC 3.A.1.9.1); phnC (MSMEG_0647): Phosphonate ABC transporter ATP-binding protein; phnE (MSMEG_0646): Phosphonate ABC transporter permease protein phnE (TC 3.A.1.9.1).
- COG0665. Site: ATTGGTCTATACCAAT at -97 (score 6.4). Genes: COG0665 (MSMEG_0288): Putative FAD dependent oxidoreductase.
- phnS-phnU-phnV-phnT-COG1524. Site: ATTGGTCTATACCAAA at -135 (score 6). Genes: phnS (MSMEG_6668): Probable 2-aminoethylphosphonate ABC transporter, periplasmic protein; phnU (MSMEG_6669): Probable 2-aminoethylphosphonate ABC transporter, permease protein 1; phnV (MSMEG_6670): Probable 2-aminoethylphosphonate ABC transporter, permease protein 2; phnT (MSMEG_6671): Probable 2-aminoethylphosphonate ABC transporter, ATP-binding protein; COG1524 (MSMEG_6672): Alkaline phosphodiesterase I (EC 3.1.4.1) / Nucleotide pyrophosphatase (EC 3.6.1.9).
